Pathway figure: Two models for coordination between TLS and DSB Repair by REV7
Paper: REV7 Directs DNA Repair Pathway Choice. Connor S. Clairmont, et al. Trends Cell Biol. ;31(12):965-978. PMC8608404, F4
Possible Homo sapiens genes, matched automatically to the figure's text: SHLD3, SHLD1, TRIP13, SHLD2

Caption: (A) Coordinate regulation: By modulating the activity of REV7, a cell can simultaneously coordinate two mutagenic DSB repair processes. This would provide the cell with a dial to exert significant control over mutagenic processes with a single signal. Such a dial could be adjusted based on cell type, cell cycle phase or external stimuli. It is also expected to be hijacked in cancer cells to either promote rapid growth and mutagenesis or resist chemotherapy. (B and C) Cooperation at stalled replication forks: translesion synthesis and double strand break repair factors are both known to act at certain types of stalled replication forks, hence direct interaction and cooperation between Shieldin and Polζ may be useful in this circumstance to inhibit homologous recombination and promote translesion synthesis. The ability of REV7 to interact with multiple partners simultaneously and form different types of homodimers allows for many possible higher order structures including hybrid Shieldin-Polζ complexes. While these have not been experimentally observed, they have not been ruled out. One such hypothetical hybrid complex is shown in (B).
